Molecular mechanism of Met against HCT116 cells
Bak instead of Bax plays a key role in metformin-induced apoptosis s in HCT116 cells. Hongce Chen, et al. Cell Death Discov. 2021;7:363. PMC8608863, F6

Met induces the phosphorylation and activation of AMPK to up-regulate Bim. Meanwhile, Met unlocks the binding of Mcl-1 to Bak, and promotes the binding of Bim to Bak, which leads to Bak activation and homo-oligomerization, leading to cytochrome c release and caspase activation of downstream apoptosis signaling pathway.

Automatic matches of the figure's words to Homo sapiens gene names (unchecked): CASP9, CASP3, CASP8
